Reaction: Isofucosterol + NADPH + H+ <=> beta-Sitosterol + NADP+
KEGG reaction R07488

## Equation
Isofucosterol + NADPH + H+ <=> beta-Sitosterol + NADP+

## Compounds
* NADPH (C00005, C21H30N7O17P3)
* NADP+ (C00006, C21H29N7O17P3)
* H+ (C00080, H)
* beta-Sitosterol (C01753, C29H50O)
* Isofucosterol (C08821, C29H48O)

## Substrate-product pairs
* NADPH / NADP+ (RC00001)
* beta-Sitosterol / Isofucosterol (RC01887)

## Pathways
* Steroid biosynthesis (map00100)
* Metabolic pathways (map01100)
* Biosynthesis of secondary metabolites (map01110)

## Modules
* Phytosterol biosynthesis, squalene 2,3-epoxide => campesterol/sitosterol (M00917)

## Enzymes
* (EC 1.3.1.-)

## Orthologs
* Delta24-sterol reductase (DHCR24, DWF1, K09828): human DHCR24; Arabidopsis DWF1
